Anks6 (MGI:MGI:1922941)
GO-CAM causal activity model. Organism: Mus musculus.

Annotated activities:
- Anks6 acts causally upstream of or within determination of left/right symmetry [mutant phenotype: PMID 25807483]
- Anks6 acts causally upstream of or within heart development [mutant phenotype: PMID 25807483]
- Anks6 acts causally upstream of or within kidney development [mutant phenotype: PMID 27002738]
- Anks6 has protein binding; input Bicc1 [physical interaction: PMID 29395339]
- Anks6 has protein binding; input Anks3 [physical interaction: PMID 29395339]
- Anks6 has protein binding; input Invs [physical interaction: PMID 29395339]
- Anks6 has protein binding; input Nek8 [physical interaction: PMID 29395339]
Other statements:
- Anks6 (located in ciliary inversin compartment (part of kidney epithelial cell)) [direct assay: PMID 29395339]